IscR regulon
Shewanella loihica PV-4, RegPrecise 3

Biological process: Iron-sulfur cluster biogenesis
Effector: Iron-sulfur cluster redox state
Regulator family: Rrf2
Regulator locus tag: Shew_2318
Regulog: IscR - Shewanellaceae
Regulator type: Transcription factor
Regulation mode: repressor
Size: 11 genes in 5 operons
Method: comparative genomics reconstruction; positions are relative to the first gene's start codon

Regulated operons:
Operon iscR-iscS-iscU-iscA-hscB-hscA-fdx
  Sites: ATACCTGACTAATCTGCTAGGTTTT at -90 (score 5.1); ATACTTGACTAAAACAGTCAAGTAT at -65 (score 6.4)
  iscR (Shew_2318): Iron-sulfur cluster regulator IscR
  iscS (Shew_2317): Cysteine desulfurase (EC 2.8.1.7), IscS subfamily
  iscU (Shew_2316): Iron-sulfur cluster assembly scaffold protein IscU
  iscA (Shew_2315): Iron binding protein IscA for iron-sulfur cluster assembly
  hscB (Shew_2314): Chaperone protein HscB
  hscA (Shew_2313): Chaperone protein HscA
  fdx (Shew_2312): ferredoxin, 2Fe-2S type, ISC system
Operon nfuA
  Site: AATTCTTACTAAATCACTCGGGTTT at -46 (score 4.5)
  nfuA (Shew_0106): NfuA Fe-S protein maturation
Operon erpA
  Site: TTACTTGAACAAAATAGTCAGGTAT at -64 (score 5.8)
  erpA (Shew_1017): ErpA, essential respiratory protein A / probable iron binding protein from the HesB_IscA_SufA family
Operon dnrN
  Site: AATCCCGAGTAAAACACTCAAGTTT at -99 (score 5.1)
  dnrN (Shew_0328): Nitric oxide-dependent regulator DnrN or NorA
Operon ygbA
  Site: ATAACCCAGTAAAGAAGTCAGATAT at -28 (score 4.8)
  ygbA (Shew_0259): hypothetical protein involved in nitrosative stress
